NAP1L5
Organism: Homo sapiens
Identifier: Q96NT1
Protein name: Nucleosome assembly protein 1-like 5

Regulation collected from pathway and interaction resources:
Binding partners, no direction known: CEP126 [HPRD, SPIKE; PMID 16169070, 17145710]; GRB2 [SPIKE; PMID 20936779]; HAP1 [HPRD, SPIKE; PMID 16169070, 16713569]; IKBKG [InnateDB, Lit-BM-17; PMID 20098747]; KAT5 [HPRD, SPIKE; PMID 16169070, 16189514]; LUC7L2 [HPRD, SPIKE; PMID 16169070]; MAGEH1 [HPRD, SPIKE; PMID 16169070]; NAP1L2 [HuRI, IntAct; PMID 32296183]; PTN [HPRD, SPIKE; PMID 16169070, 16713569]

Intercellular roles and location: intracellular